a long-chain (2E)-2-methyl-2-enoyl-CoA (cpd45210) in ModelSEED biochemistry

formula C35H55N7O17P3RS, charge -4; SMILES *CCCCCCCCCC/C=C(\C)C(=O)SCCNC(=O)CCNC(=O)[C@H](O)C(C)(C)COP(=O)([O-])OP(=O)([O-])OC[C@H]1O[C@@H](n2cnc3c(N)ncnc32)[C@H](O)[C@@H]1OP(=O)([O-])[O-]

MetaCyc Long-Chain-2-Methyl-2E-enoyl-CoA

Formed in:
- a long-chain (3S)-3-hydroxy-2-methylacyl-CoA <=> H2O + a long-chain (2E)-2-methyl-2-enoyl-CoA (rxn57871)
- ETF-Oxidized + a long-chain 2-methyl fatty acyl-CoA <=> ETF-Reduced + a long-chain (2E)-2-methyl-2-enoyl-CoA (rxn59835)